KLK6: pathway-derived functional interactions
Reactome functional interaction network. Organism: Homo sapiens.

- KLK6 acts on [activation] SNCA.
- KLK6 is acted on by [expression control] ZEB1.